EXOSC1: pathway-derived functional interactions
Reactome functional interaction network. Organism: Homo sapiens.

- EXOSC1 acts on [catalysis] BMS1, DCAF13, DDX47, DDX49, DDX52, DHX37, EMG1, FBL, FCF1, HEATR1, IMP3, IMP4, KRR1, MPHOSPH10, NOC4L, NOL11, NOL6, NOP14, NOP56, NOP58, PDCD11, PWP2, RCL1, RPS14, RPS2, RPS6, RPS7, RPS9, RRP36, RRP7A, RRP9, SNU13, TBL3, UTP11, UTP14A, UTP15, UTP18, UTP20, UTP25, UTP3, UTP4, UTP6, WDR3, WDR36, WDR43, WDR46, WDR75.
- EXOSC1 inhibits (-) and is acted on by [activation, inhibition] ATF4.
- EXOSC1 is acted on by [activation, same complex, shared input] MTREX.
- EXOSC1 is acted on by [activation, same complex] EXOSC10, EXOSC5.
- EXOSC1 is functionally linked, without direction, to [same complex, shared input] DCP1A, DCP2, KHSRP, NCBP1, NCBP2, PABPN1, PAPOLG, PARN, RBM26, RBM27, RBM7, SRRT, TNPO1, XRN1, YTHDC1, YTHDC2, ZC3H18, ZC3H3, ZC3H4, ZCCHC8, ZFC3H1, ZFP36, ZFP36L1.
- EXOSC1 is functionally linked, without direction, to [same complex] C1D, DIS3, EXOSC2, EXOSC3, EXOSC4, EXOSC6, EXOSC7, EXOSC8, EXOSC9, HBS1L, MPHOSPH6, SKIC2, SKIC3, SKIC8, TENT4A, TENT4B, ZCCHC7.